Organism: Desulfosudis oleivorans (strain DSM 6200 / JCM 39069 / Hxd3) (Desulfococcus oleovorans)

Sub-pathway: chorismate from D-erythrose 4-phosphate and phosphoenolpyruvate
Step 7 of 7: Chorismate synthase, gene aroC (Dole_1947), UniProt A8ZT68, EC 4.2.3.5
  5-O-(1-carboxyvinyl)-3-phosphoshikimate = chorismate + phosphate [RHEA:21020]
  Cofactors: FMNH2
  Evidence for the pathway: by sequence model

Pathway: chorismate biosynthesis (metabolic intermediate biosynthesis) in Desulfosudis oleivorans (strain DSM 6200 / JCM 39069 / Hxd3) (Desulfococcus oleovorans).
